Tumor-induced osteomalacia
Tumor-induced osteomalacia. Pablo Florenzano, et al. Bone Rep. 2017 Dec;7:90-97. PMC5633085, F6

Fibronectin-fibroblast growth factor receptor 1 translocations in TIO.Depicted is the putative chimeric protein generated by the fibronectin-fibroblast growth factor 1 (FN1-FGFR1) translocations that were identified in a subset of the phosphaturic mesenchymal tumors that cause tumor-induced osteomalacia (, , ). The chimeric protein includes the fibronectin extracellular autodimerization domain and the FGFR1 ligand binding, transmembrane and intracellular tyrosine kinase signaling domain. As such, the receptor has the potential to autodimerize, resulting in ligand independent signaling. It can also dimerize after FGF23 binding, thus signaling in a ligand-dependent fashion. Transduction continues through the extracellular signal–regulated kinase pathway (ERK1/2) and/or the mechanistic target of rapamycin (mTOR) pathway. If Klotho is also expressed by PMTs, it is possible that FGF23 could bind and signal in a Klotho-dependent manner. This signaling could lead to increased transcription, translation, and secretion of FGF23 by tumor cells via a feed-forward system. (Figure modified by Jason Berglund) ().

Candidate Homo sapiens genes, from OCR of the figure and alias matching: FGF23, FGFR1, MTOR
